Kif27 (MGI:MGI:1922300)
Organism: Mus musculus
Type: Gene Ontology causal activity model

Annotated activities:
- Kif27 acts causally upstream of or within epithelial cilium movement involved in extracellular fluid movement (occurs in middle ear) [mutant phenotype: PMID 21746835]
- Kif27 acts causally upstream of or within epithelial cilium movement involved in extracellular fluid movement (occurs in 3rd ventricle) [mutant phenotype: PMID 21746835]
- Kif27 acts causally upstream of or within epithelial cilium movement involved in extracellular fluid movement (occurs in lateral ventricle) [mutant phenotype: PMID 21746835]
- Kif27 acts causally upstream of or within ventricular system development (results in development of lateral ventricle) [mutant phenotype: PMID 21746835]
- Kif27 acts causally upstream of or within epithelial cilium movement involved in extracellular fluid movement (occurs in nasal mucus; occurs in respiratory tract epithelial cell) [mutant phenotype: PMID 21746835]
- Kif27 acts causally upstream of or within ventricular system development (results in development of 3rd ventricle) [mutant phenotype: PMID 21746835]